Pathway figure: Wnt/Beta-catenin signaling pathway
Paper: Wnt/β-catenin signaling in heart regeneration. Gunes Ozhan, et al. Cell Regen (Lond). 2015;4(1):3. PMC4495933, F1

Caption: The Wnt/β-catenin signaling pathway. In the Wnt-off state, defined by the absence of an active Wnt ligand, β-catenin is phosphorylated by the destruction complex (formed from the two kinases Gsk3 and Ck1, the scaffolding protein Axin, and the tumor suppressor Apc) and degraded by the ubiquitin-proteasome pathway. In the Wnt-on state, active Wnt ligands interact with the Fz receptors and the Lrp5/6 coreceptor. Phosphorylation of Lrp5/6 by Gsk3 and Ck1 recruits Dvl and Axin to the receptor complex and hence inhibits the destruction complex. This, in turn, inhibits β-catenin phosphorylation and stabilizes β-catenin in the cytoplasm. β-catenin is then translocated into the nucleus, by a complex including Fam53b/Smp, and regulates target gene expression with the Tcf/Lef transcription factors. Many modulators including the inhibitors sFrps and Wif are known to tightly regulate the signaling cascade
